germacra-1(10),4,11(13)-trien-12-oate,[reduced NADPH---hemoprotein reductase]:oxygen oxidoreductase (8alpha-hydroxylating)
KEGG reaction R12273

## Equation
Germacrene A acid + [Reduced NADPH---hemoprotein reductase] + Oxygen <=> 8alpha-Hydroxygermacra-1(10),4,11(13)-trien-12-oate + [Oxidized NADPH---hemoprotein reductase] + H2O

## Compounds
  H2O (C00001, H2O)
  Oxygen (C00007, O2)
  [Reduced NADPH---hemoprotein reductase] (C03024)
  [Oxidized NADPH---hemoprotein reductase] (C03161)
  Germacrene A acid (C19678, C15H22O2)
  8alpha-Hydroxygermacra-1(10),4,11(13)-trien-12-oate (C22051, C15H22O3)

## Substrate-product pairs
  Germacrene A acid / 8alpha-Hydroxygermacra-1(10),4,11(13)-trien-12-oate (RC00661)

## Enzymes
  8-epi-inunolide synthase (EC 1.14.14.170)

## Comment
  the first step of two-step reaction (see R12275, R12273+R12274)
